EIF2AK2 (eukaryotic translation initiation factor 2-alpha kinase 2)
Signalling relations curated in SPIKE. Organism: Homo sapiens.

Member of: HSP90-FANCC-PKR (complex)
Upstream: ISGF3 activates (+) EIF2AK2 by transcription regulation [Das 2006, PMID 16339759]
Upstream: E2F1 activates (+) EIF2AK2 by transcription regulation. Generated from Curie catalysis cre944 and reaction (re944) [Calzone 2008, PMID 18319725]
Upstream: FANCC inhibits (-) EIF2AK2 by physical interaction [Lanneau 2008, PMID 18266962]
Upstream: PRKRA activates (+) EIF2AK2 by physical interaction [Peters 2002, PMID 12368348]
Downstream: EIF2AK2 activates (+) STAT1 by phosphorylation [Ramana 2000, PMID 10637230]
Downstream: EIF2AK2 inhibits (-) EIF2S1 by phosphorylation [Klann 2004, PMID 15550948]
Interacts with: EIF2A [PMID 16288713]; EIF2S1 (IP) [PMID 9431994]; CST7 (IP) [PMID 17353931]; CDC42 [PMID 7738010]; RAC1 [PMID 7738010]; HSPA1A (IP) [PMID 16713569]; TP53 (IP) [PMID 16713569]; NPM1 [PMID 16957780]; DBNL (Y2H) [PMID 17145710]; DNAJC3 [PMID 8576172]